# Fenofibrate Drug Metabolism Action Pathway (PW145134)

Organism: Homo sapiens
Category: Drug Action

## Compounds and other labels in the diagram
Fenofibrate